# rhamnose transport system substrate-binding protein
KEGG ortholog K10559
Symbol: rhaS

Pathways:
- ABC transporters (map02010)

Functional classification:
- KEGG Orthology (KO) > Brite Hierarchies > Protein families: signaling and cellular processes > Transporters
- Transporters > ABC transporters, prokaryotic type > Saccharide, polyol, and lipid transporters > Rhamnose transporter

Cross-references:
- COG: COG1879
- TC: 3.A.1.2.9

References:
- Richardson JS et al. A genetic locus necessary for rhamnose uptake and catabolism in Rhizobium leguminosarum bv. trifolii. J Bacteriol 186:8433-42 (2004) doi:10.1128/JB.186.24.8433-8442.2004
